carnosine biosynthesis
Source: HumanCyc, through Pathway Commons. Organism: Homo sapiens.
Genes (1): CARNS1
Small molecules (3): L-histidine zwitterion; beta-alanine zwitterion; carnosine zwitterion
Pathway Commons derived these pairs by rule from the database's reactions. Any PMIDs belong to those reactions, and may not test the pair.

Relations between its molecules:
Each of L-histidine zwitterion, beta-alanine zwitterion is consumed under control of CARNS1 [PMID 20097752].
L-histidine zwitterion is used to produce carnosine zwitterion.
beta-alanine zwitterion is used to produce carnosine zwitterion [PMID 20097752].
CARNS1 controls production of carnosine zwitterion [PMID 20097752].
L-histidine zwitterion reacts with beta-alanine zwitterion.